Fatty acid biosynthesis in Bos taurus (Bovine)

Class: Lipid metabolism

Member: 3-oxoacyl-[acyl-carrier-protein] reductase, gene CBR4, UniProt A4IFA7, EC 1.1.1.100, 1.6.5.10
  a 3-oxoacyl-[ACP] + NADPH + H(+) => a (3R)-hydroxyacyl-[ACP] + NADP(+) [RHEA:17397]
  a quinone + NADPH + H(+) => a quinol + NADP(+) [RHEA:46164]
  Location: Mitochondrion matrix
  Function: Component of the heterotetramer complex KAR (3-ketoacyl-[acyl carrier protein] reductase or 3-ketoacyl-[ACP] reductase) that forms part of the mitochondrial fatty acid synthase (mtFAS). Beta-subunit of the KAR heterotetramer complex, responsible for the 3-ketoacyl-ACP reductase activity of the mtFAS, reduces 3-oxoacyl-[ACP] to (3R)-hydroxyacyl-[ACP] in a NADPH-dependent manner with no chain length preference, thereby participating in mitochondrial fatty acid biosynthesis. The homotetramer has NADPH-dependent quinone reductase activity (in vitro), hence could play a role in protection against cytotoxicity of exogenous quinones. As a heterotetramer, it can also reduce 9,10-phenanthrenequinone, 1,4-benzoquinone and various other o-quinones and p-quinones (in vitro).
  Evidence for the pathway: by similarity
Member: Very long chain fatty acid elongase 7, gene ELOVL7, UniProt A0JNC4, EC 2.3.1.199
  a very-long-chain acyl-CoA + malonyl-CoA + H(+) => a very-long-chain 3-oxoacyl-CoA + CO2 + CoA [RHEA:32727]
  eicosanoyl-CoA + malonyl-CoA + H(+) => 3-oxodocosanoyl-CoA + CO2 + CoA [RHEA:35327]
  (5Z,8Z,11Z,14Z)-eicosatetraenoyl-CoA + malonyl-CoA + H(+) => (7Z,10Z,13Z,16Z)-3-oxodocosatetraenoyl-CoA + CO2 + CoA [RHEA:36475]
  (6Z,9Z,12Z)-octadecatrienoyl-CoA + malonyl-CoA + H(+) => 3-oxo-(8Z,11Z,14Z)-eicosatrienoyl-CoA + CO2 + CoA [RHEA:35379]
  (9Z,12Z)-octadecadienoyl-CoA + malonyl-CoA + H(+) => (11Z,14Z)-3-oxoicosa-11,14-dienoyl-CoA + CO2 + CoA [RHEA:36503]
  (9Z)-octadecenoyl-CoA + malonyl-CoA + H(+) => 3-oxo-(11Z)-eicosenoyl-CoA + CO2 + CoA [RHEA:36511]
  octadecanoyl-CoA + malonyl-CoA + H(+) => 3-oxoeicosanoyl-CoA + CO2 + CoA [RHEA:35319]
  hexadecanoyl-CoA + malonyl-CoA + H(+) => 3-oxooctadecanoyl-CoA + CO2 + CoA [RHEA:35315]
  (9Z,12Z,15Z)-octadecatrienoyl-CoA + malonyl-CoA + H(+) => (11Z,14Z,17Z)-3-oxoeicosatrienoyl-CoA + CO2 + CoA [RHEA:36523]
  Location: Endoplasmic reticulum membrane; Multi-pass membrane protein
  Function: Catalyzes the first and rate-limiting reaction of the four reactions that constitute the long-chain fatty acids elongation cycle. This endoplasmic reticulum-bound enzymatic process allows the addition of 2 carbons to the chain of long- and very long-chain fatty acids (VLCFAs) per cycle. Condensing enzyme with higher activity toward C18 acyl-CoAs, especially C18:3(n-3) acyl-CoAs and C18:3(n-6)-CoAs. Also active toward C20:4-, C18:0-, C18:1-, C18:2- and C16:0-CoAs, and weakly toward C20:0-CoA. Little or no activity toward C22:0-, C24:0-, or C26:0-CoAs. May participate in the production of saturated and polyunsaturated VLCFAs of different chain lengths that are involved in multiple biological processes as precursors of membrane lipids and lipid mediators.
  Evidence for the pathway: by sequence model
Member: Fatty acid synthase, gene FASN, UniProt Q71SP7, EC 2.3.1.85, 2.3.1.38, 2.3.1.39, 2.3.1.41, 1.1.1.100, 4.2.1.59, 1.3.1.39, 3.1.2.14
  acetyl-CoA + n malonyl-CoA + 2n NADPH + 2n H(+) = a long-chain fatty acid + (n+1) CoA + n CO2 + 2n NADP(+). PMID:16772574
  holo-[ACP] + acetyl-CoA => acetyl-[ACP] + CoA [RHEA:41788] PMID:16772574
  holo-[ACP] + malonyl-CoA => malonyl-[ACP] + CoA [RHEA:41792] PMID:16772574
  a fatty acyl-[ACP] + malonyl-[ACP] + H(+) => a 3-oxoacyl-[ACP] + holo-[ACP] + CO2 [RHEA:22836] PMID:16772574
  a 3-oxoacyl-[ACP] + NADPH + H(+) => a (3R)-hydroxyacyl-[ACP] + NADP(+) [RHEA:17397] PMID:16772574
  a (3R)-hydroxyacyl-[ACP] => a (2E)-enoyl-[ACP] + H2O [RHEA:13097] PMID:16772574
  a (2E)-enoyl-[ACP] + NADPH + H(+) => a 2,3-saturated acyl-[ACP] + NADP(+) [RHEA:22564] PMID:16772574
  hexadecanoyl-[ACP] + H2O => hexadecanoate + holo-[ACP] + H(+) [RHEA:41932] PMID:16772574
  acetyl-[ACP] + malonyl-[ACP] + H(+) => 3-oxobutanoyl-[ACP] + holo-[ACP] + CO2 [RHEA:41800] PMID:16772574
  3-oxobutanoyl-[ACP] + NADPH + H(+) => (3R)-hydroxybutanoyl-[ACP] + NADP(+) [RHEA:41804] PMID:16772574
  (3R)-hydroxybutanoyl-[ACP] => (2E)-butenoyl-[ACP] + H2O [RHEA:41808] PMID:16772574
  (2E)-butenoyl-[ACP] + NADPH + H(+) => butanoyl-[ACP] + NADP(+) [RHEA:41812] PMID:16772574
  butanoyl-[ACP] + malonyl-[ACP] + H(+) => 3-oxohexanoyl-[ACP] + holo-[ACP] + CO2 [RHEA:41820] PMID:16772574
  3-oxohexanoyl-[ACP] + NADPH + H(+) => (3R)-hydroxyhexanoyl-[ACP] + NADP(+) [RHEA:41824] PMID:16772574
  (3R)-hydroxyhexanoyl-[ACP] => (2E)-hexenoyl-[ACP] + H2O [RHEA:41828] PMID:16772574
  (2E)-hexenoyl-[ACP] + NADPH + H(+) => hexanoyl-[ACP] + NADP(+) [RHEA:41832] PMID:16772574
  hexanoyl-[ACP] + malonyl-[ACP] + H(+) => 3-oxooctanoyl-[ACP] + holo-[ACP] + CO2 [RHEA:41836] PMID:16772574
  3-oxooctanoyl-[ACP] + NADPH + H(+) => (3R)-hydroxyoctanoyl-[ACP] + NADP(+) [RHEA:41840] PMID:16772574
  (3R)-hydroxyoctanoyl-[ACP] => (2E)-octenoyl-[ACP] + H2O [RHEA:41844] PMID:16772574
  (2E)-octenoyl-[ACP] + NADPH + H(+) => octanoyl-[ACP] + NADP(+) [RHEA:41848] PMID:16772574
  octanoyl-[ACP] + malonyl-[ACP] + H(+) => 3-oxodecanoyl-[ACP] + holo-[ACP] + CO2 [RHEA:41852] PMID:16772574
  3-oxodecanoyl-[ACP] + NADPH + H(+) => (3R)-hydroxydecanoyl-[ACP] + NADP(+) [RHEA:41856] PMID:16772574
  (3R)-hydroxydecanoyl-[ACP] => (2E)-decenoyl-[ACP] + H2O [RHEA:41860] PMID:16772574
  (2E)-decenoyl-[ACP] + NADPH + H(+) => decanoyl-[ACP] + NADP(+) [RHEA:41864] PMID:16772574
  decanoyl-[ACP] + malonyl-[ACP] + H(+) => 3-oxododecanoyl-[ACP] + holo-[ACP] + CO2 [RHEA:41868] PMID:16772574
  3-oxododecanoyl-[ACP] + NADPH + H(+) => (3R)-hydroxydodecanoyl-[ACP] + NADP(+) [RHEA:41872] PMID:16772574
  (3R)-hydroxydodecanoyl-[ACP] => (2E)-dodecenoyl-[ACP] + H2O [RHEA:41876] PMID:16772574
  (2E)-dodecenoyl-[ACP] + NADPH + H(+) => dodecanoyl-[ACP] + NADP(+) [RHEA:41880] PMID:16772574
  dodecanoyl-[ACP] + malonyl-[ACP] + H(+) => 3-oxotetradecanoyl-[ACP] + holo-[ACP] + CO2 [RHEA:41884] PMID:16772574
  3-oxotetradecanoyl-[ACP] + NADPH + H(+) => (3R)-hydroxytetradecanoyl-[ACP] + NADP(+) [RHEA:41888] PMID:16772574
  (3R)-hydroxytetradecanoyl-[ACP] => (2E)-tetradecenoyl-[ACP] + H2O [RHEA:41892] PMID:16772574
  (2E)-tetradecenoyl-[ACP] + NADPH + H(+) => tetradecanoyl-[ACP] + NADP(+) [RHEA:41896] PMID:16772574
  tetradecanoyl-[ACP] + malonyl-[ACP] + H(+) => 3-oxohexadecanoyl-[ACP] + holo-[ACP] + CO2 [RHEA:41900] PMID:16772574
  3-oxohexadecanoyl-[ACP] + NADPH + H(+) => (3R)-hydroxyhexadecanoyl-[ACP] + NADP(+) [RHEA:41904] PMID:16772574
  (3R)-hydroxyhexadecanoyl-[ACP] => (2E)-hexadecenoyl-[ACP] + H2O [RHEA:41908] PMID:16772574
  (2E)-hexadecenoyl-[ACP] + NADPH + H(+) => hexadecanoyl-[ACP] + NADP(+) [RHEA:41912] PMID:16772574
  hexadecanoyl-[ACP] + malonyl-[ACP] + H(+) => 3-oxooctadecanoyl-[ACP] + holo-[ACP] + CO2 [RHEA:41916]
  3-oxooctadecanoyl-[ACP] + NADPH + H(+) => (3R)-hydroxyoctadecanoyl-[ACP] + NADP(+) [RHEA:41920]
  (3R)-hydroxyoctadecanoyl-[ACP] => (2E)-octadecenoyl-[ACP] + H2O [RHEA:41924]
  (2E)-octadecenoyl-[ACP] + NADPH + H(+) => octadecanoyl-[ACP] + NADP(+) [RHEA:41928]
  tetradecanoyl-[ACP] + H2O => tetradecanoate + holo-[ACP] + H(+) [RHEA:30123] PMID:16772574
  octadecanoyl-[ACP] + H2O => octadecanoate + holo-[ACP] + H(+) [RHEA:63204]
  Location: Cytoplasm. Melanosome
  Function: Fatty acid synthetase is a multifunctional enzyme that catalyzes the de novo biosynthesis of long-chain saturated fatty acids starting from acetyl-CoA and malonyl-CoA in the presence of NADPH. This multifunctional protein contains 7 catalytic activities and a site for the binding of the prosthetic group 4'-phosphopantetheine of the acyl carrier protein ([ACP]) domain.
  Evidence for the pathway: experimental (PMID:16772574)
Member: Very-long-chain (3R)-3-hydroxyacyl-CoA dehydratase 2, gene HACD2, UniProt Q2KIP8, EC 4.2.1.134
  a very-long-chain (3R)-3-hydroxyacyl-CoA => a very-long-chain (2E)-enoyl-CoA + H2O [RHEA:45812]
  (3R)-hydroxyhexadecanoyl-CoA => (2E)-hexadecenoyl-CoA + H2O [RHEA:39159]
  (3R)-hydroxyoctadecanoyl-CoA => (2E)-octadecenoyl-CoA + H2O [RHEA:39155]
  (3R)-hydroxyeicosanoyl-CoA => (2E)-eicosenoyl-CoA + H2O [RHEA:39175]
  (3R)-hydroxydocosanoyl-CoA => (2E)-docosenoyl-CoA + H2O [RHEA:39187]
  (3R)-hydroxytetracosanoyl-CoA => (2E)-tetracosenoyl-CoA + H2O [RHEA:39199]
  (3R)-hydroxyhexacosanoyl-CoA => (2E)-hexacosenoyl-CoA + H2O [RHEA:39211]
  Location: Endoplasmic reticulum membrane; Multi-pass membrane protein
  Function: Catalyzes the third of the very long-chain fatty acids (VLCFA) elongation four-step cycle (condensation, reduction, dehydration, and reduction). This endoplasmic reticulum-elongation process is characterized by the addition of two carbons to the lipid chain through each cycle. This enzyme catalyzes the dehydration of the 3-hydroxyacyl-CoA intermediate into trans-2,3-enoyl-CoA, within each cycle of elongation. Therefore, it participates in the production of various VLCFAs involved in multiple biological processes as precursors of membrane lipids and lipid mediators.
  Evidence for the pathway: by similarity
Member: Very-long-chain (3R)-3-hydroxyacyl-CoA dehydratase 3, gene HACD3, UniProt A7YY55, EC 4.2.1.134
  a very-long-chain (3R)-3-hydroxyacyl-CoA => a very-long-chain (2E)-enoyl-CoA + H2O [RHEA:45812]
  (3R)-hydroxyhexadecanoyl-CoA => (2E)-hexadecenoyl-CoA + H2O [RHEA:39159]
  Location: Endoplasmic reticulum membrane; Multi-pass membrane protein
  Function: Catalyzes the third of the four reactions of the long-chain fatty acids elongation cycle. This endoplasmic reticulum-bound enzymatic process, allows the addition of two carbons to the chain of long- and very long-chain fatty acids/VLCFAs per cycle. This enzyme catalyzes the dehydration of the 3-hydroxyacyl-CoA intermediate into trans-2,3-enoyl-CoA, within each cycle of fatty acid elongation. Thereby, it participates in the production of VLCFAs of different chain lengths that are involved in multiple biological processes as precursors of membrane lipids and lipid mediators. Involved in Rac1-signaling pathways leading to the modulation of gene expression. Promotes insulin receptor/INSR autophosphorylation and is involved in INSR internalization (By similarity).
  Evidence for the pathway: by similarity
Member: Very-long-chain (3R)-3-hydroxyacyl-CoA dehydratase 4, gene HACD4, UniProt Q0P5C7, EC 4.2.1.134
  a very-long-chain (3R)-3-hydroxyacyl-CoA => a very-long-chain (2E)-enoyl-CoA + H2O [RHEA:45812]
  (3R)-hydroxyhexadecanoyl-CoA => (2E)-hexadecenoyl-CoA + H2O [RHEA:39159]
  Location: Endoplasmic reticulum membrane; Multi-pass membrane protein
  Function: Catalyzes the third of the four reactions of the long-chain fatty acids elongation cycle. This endoplasmic reticulum-bound enzymatic process, allows the addition of two carbons to the chain of long- and very long-chain fatty acids/VLCFAs per cycle. This enzyme catalyzes the dehydration of the 3-hydroxyacyl-CoA intermediate into trans-2,3-enoyl-CoA, within each cycle of fatty acid elongation. Thereby, it participates in the production of VLCFAs of different chain lengths that are involved in multiple biological processes as precursors of membrane lipids and lipid mediators.
  Evidence for the pathway: by similarity
Member: Very-long-chain 3-oxoacyl-CoA reductase, gene HSD17B12, UniProt Q5E9H7, EC 1.1.1.330, 1.1.1.62
  a very-long-chain (3R)-3-hydroxyacyl-CoA + NADP(+) = a very-long-chain 3-oxoacyl-CoA + NADPH + H(+) [RHEA:48680]
  17beta-estradiol + NAD(+) = estrone + NADH + H(+) [RHEA:24612]
  17beta-estradiol + NADP(+) = estrone + NADPH + H(+) [RHEA:24616]
  3-oxooctadecanoyl-CoA + NADPH + H(+) = (3R)-hydroxyoctadecanoyl-CoA + NADP(+) [RHEA:39151]
  (7Z,10Z,13Z,16Z)-3-oxodocosatetraenoyl-CoA + NADPH + H(+) = (3R)-hydroxy-(7Z,10Z,13Z,16Z)-docosatetraenoyl-CoA + NADP(+) [RHEA:39323]
  3-oxo-(7Z,10Z,13Z,16Z,19Z)-docosapentaenoyl-CoA + NADPH + H(+) = (3R)-hydroxy-(7Z,10Z,13Z,16Z,19Z)-docosapentaenoyl-CoA + NADP(+) [RHEA:39459]
  3-oxo-(8Z,11Z,14Z)-eicosatrienoyl-CoA + NADPH + H(+) = (3R)-hydroxy-(8Z,11Z,14Z)-eicosatrienoyl-CoA + NADP(+) [RHEA:39311]
  Location: Endoplasmic reticulum membrane; Multi-pass membrane protein
  Evidence for the pathway: by similarity
Member: 3-oxoacyl-[acyl-carrier-protein] synthase, mitochondrial, gene OXSM, UniProt Q0VCA7, EC 2.3.1.41
  a fatty acyl-[ACP] + malonyl-[ACP] + H(+) => a 3-oxoacyl-[ACP] + holo-[ACP] + CO2 [RHEA:22836]
  butanoyl-[ACP] + malonyl-[ACP] + H(+) => 3-oxohexanoyl-[ACP] + holo-[ACP] + CO2 [RHEA:41820]
  hexanoyl-[ACP] + malonyl-[ACP] + H(+) => 3-oxooctanoyl-[ACP] + holo-[ACP] + CO2 [RHEA:41836]
  octanoyl-[ACP] + malonyl-[ACP] + H(+) => 3-oxodecanoyl-[ACP] + holo-[ACP] + CO2 [RHEA:41852]
  decanoyl-[ACP] + malonyl-[ACP] + H(+) => 3-oxododecanoyl-[ACP] + holo-[ACP] + CO2 [RHEA:41868]
  dodecanoyl-[ACP] + malonyl-[ACP] + H(+) => 3-oxotetradecanoyl-[ACP] + holo-[ACP] + CO2 [RHEA:41884]
  tetradecanoyl-[ACP] + malonyl-[ACP] + H(+) => 3-oxohexadecanoyl-[ACP] + holo-[ACP] + CO2 [RHEA:41900]
  Regulation: Inhibited by cerulenin.
  Location: Mitochondrion
  Function: May play a role in the biosynthesis of lipoic acid as well as longer chain fatty acids required for optimal mitochondrial function.
Member: Very-long-chain enoyl-CoA reductase, gene TECR, UniProt Q3ZCD7, EC 1.3.1.93
  a very-long-chain (2E)-enoyl-CoA + NADPH + H(+) => a very-long-chain 2,3-saturated fatty acyl-CoA + NADP(+) [RHEA:14473]
  (2E)-octadecenoyl-CoA + NADPH + H(+) => octadecanoyl-CoA + NADP(+) [RHEA:35351]
  (2E,7Z,10Z,13Z,16Z)-docosapentaenoyl-CoA + NADPH + H(+) => (7Z,10Z,13Z,16Z)-docosatetraenoyl-CoA + NADP(+) [RHEA:39331]
  (2E,7Z,10Z,13Z,16Z,19Z)-docosahexaenoyl-CoA + NADPH + H(+) => (7Z,10Z,13Z,16Z,19Z)-docosapentaenoyl-CoA + NADP(+) [RHEA:39467]
  (2E,8Z,11Z,14Z)-eicosatetraenoyl-CoA + NADPH + H(+) => (8Z,11Z,14Z)-eicosatrienoyl-CoA + NADP(+) [RHEA:39319]
  (2E)-hexadecenoyl-CoA + NADPH + H(+) => hexadecanoyl-CoA + NADP(+) [RHEA:36143]
  Location: Endoplasmic reticulum membrane; Multi-pass membrane protein
  Function: Involved in both the production of very long-chain fatty acids for sphingolipid synthesis and the degradation of the sphingosine moiety in sphingolipids through the sphingosine 1-phosphate metabolic pathway (By similarity). Catalyzes the last of the four reactions of the long-chain fatty acids elongation cycle (By similarity). This endoplasmic reticulum-bound enzymatic process, allows the addition of 2 carbons to the chain of long- and very long-chain fatty acids/VLCFAs per cycle (By similarity). This enzyme reduces the trans-2,3-enoyl-CoA fatty acid intermediate to an acyl-CoA that can be further elongated by entering a new cycle of elongation (By similarity). Thereby, it participates in the production of VLCFAs of different chain lengths that are involved in multiple biological processes as precursors of membrane lipids and lipid mediators (By similarity). Catalyzes the saturation step of the sphingosine 1-phosphate metabolic pathway, the conversion of trans-2-hexadecenoyl-CoA to palmitoyl-CoA (By similarity).
  Evidence for the pathway: by similarity
